Regulon: FadR regulon
Species: Haemophilus influenzae Rd KW20
Database: RegPrecise 3
Biological process: Fatty acid degradation
Effector: Palmitoyl-CoA; Oleoyl-CoA
Regulator family: GntR/Others
Regulator locus tag: HI0426
Regulog: FadR - Pasteurellales
Regulator type: Transcription factor
Regulation mode: repressor (activator)
Size: 1 genes in 1 operons
Method: comparative genomics reconstruction; positions are relative to the first gene's start codon

Regulated operons:
- fabA. Site: GACTGCTCCGACAAGTT at -114 (score 4.2). Genes: fabA (HI1325): 3-hydroxydecanoyl-[acyl-carrier-protein] dehydratase (EC 4.2.1.60).
